Drug: Azlocillin (USAN/INN)
KEGG drug D02339

## Properties
Formula: C20H23N5O6S
Exact mass: 461.1369
Mol weight: 461.49

## Efficacy
Antibacterial, Cell wall biosynthesis inhibitor

## Targets
penicillin binding protein

## Pathways of the targets
Peptidoglycan biosynthesis (ko00550)

## Class
Antibacterial
DG01710  beta-Lactam antibiotic
DG01713  Penicillin skeleton group
DG01480  Penicillin
DG01780  Extended spectrum penicillin

## Classification
Anatomical Therapeutic Chemical (ATC) classification > J ANTIINFECTIVES FOR SYSTEMIC USE > J01 ANTIBACTERIALS FOR SYSTEMIC USE > J01C BETA-LACTAM ANTIBACTERIALS, PENICILLINS > J01CA Penicillins with extended spectrum > J01CA09 Azlocillin
Drug groups > Antibacterial > DG01710  beta-Lactam antibiotic > DG01713  Penicillin skeleton group > DG01480  Penicillin > DG00524  Azlocillin
Drug groups > Antibacterial > DG01780  Extended spectrum penicillin > DG00524  Azlocillin
Antimicrobials > Antibacterials > Cell wall biosynthesis inhibitor, beta-lactam > Extended spectrum penicillin

## Comment
Same as: C06839
ATC code: J01CA09
Chemical structure group: DG00524

## Cross-references
CAS: 37091-66-0
PubChem: 7849398
LigandBox: D02339
NIKKAJI: J19.344E
